Organism: Clostridium sporogenes (strain ATCC 7955 / DSM 767 / NBRC 16411 / NCIMB 8053 / NCTC 8594 / PA 3679)

Member: Cinnamate reductase, gene fldZ, UniProt G9F1Y9, EC 1.3.1.-
  3-phenylpropanoate + NAD(+) = (E)-cinnamate + NADH + H(+) [RHEA:50944] PMID:10849007
  Cofactors: FMN, FAD, [4Fe-4S] cluster
  Evidence for the pathway: curator inference (PMID:10849007)

Pathway: L-phenylalanine degradation (amino-acid degradation) in Clostridium sporogenes (strain ATCC 7955 / DSM 767 / NBRC 16411 / NCIMB 8053 / NCTC 8594 / PA 3679).
